HEXIM1 (Homo sapiens): relations recorded in Comparative Toxicogenomics Database
Pathway Commons computed the links between genes from records about chemicals. Many just mean that two genes share a chemical or a treatment in the cited papers.

HEXIM1 has its state changed by OGA.
HEXIM1 is affected by (+)-catechin [PMID 24763279]; (-)-epigallocatechin 3-gallate [PMID 22079256]; CGP 52608 [PMID 28238834]; N(alpha)-methyl-L-tryptophan [PMID 31054353]; all-trans-retinoic acid [PMID 16222702, 23724009, 33167477]; amiodarone [PMID 19774075]; aristolochic acid A [PMID 33212167]; benzo[a]pyrene [PMID 27901495]; benzo[a]pyrene diol epoxide I [PMID 19150397]; birabresib [PMID 27388964, 30647404]; cadmium dichloride [PMID 26472689]; cisplatin [PMID 19561079, 21603599]; cyclosporin A [PMID 20106945, 25562108, 27989131]; doxorubicin [PMID 29803840]; enzyme inhibitor [PMID 23301498]; formaldehyde [PMID 23649840]; ivermectin [PMID 32959892]; lead(0) [PMID 33194959]; leflunomide [PMID 28988120]; methylisothiazolinone [PMID 31629900]; methylmercury chloride [PMID 28001369]; ozone [PMID 35430440]; paracetamol [PMID 21420995, 22230336, 33387578]; piroxicam [PMID 21858171]; potassium chromate [PMID 22079256].
HEXIM1 is affected by potassium dichromate [PMID 23718831]; quizartinib [PMID 25053825]; ribonucleotide; urethane [PMID 28818685]; valproic acid [PMID 23179753, 25979313, 27188386, 29154799].
HEXIM1 is in a complex with RORA.